BTC: innate immunity interactions
Curated in InnateDB. Organism: Homo sapiens.

BTC interacts with GMPPA (physical association). two hybrid, PMID 25416956
BTC interacts with KRT31 (physical association). two hybrid, PMID 25416956